A compound

Properties
Formula: C25H40N7O17P3S
Exact mass: 835.1414
Mol weight: 835.61

Reactions
2-Methylpropanoyl-CoA + Acceptor <=> this compound + Reduced acceptor (R02661, EC 1.3.8.1, 1.3.8.5)
this compound + H2O <=> (S)-3-Hydroxyisobutyryl-CoA (R04224, EC 4.2.1.17)

Pathways
Valine, leucine and isoleucine degradation (map00280)
Metabolic pathways (map01100)

Classification
Lipids > FA  Fatty acyls > FA07 Fatty esters > FA0705 Fatty acyl CoAs

The compound described above: 2-Methylprop-2-enoyl-CoA
KEGG compound C03460
Also called: Methacrylyl-CoA; Methylacrylyl-CoA

Cross-references
PubChem: 6280
ChEBI: 27754
LIPIDMAPS: LMFA07050350
PDB-CCD: 2MC[PDBj]
J-GLOBAL: J2.076.063J
